Rassf5 (MGI:MGI:1926375)
GO-CAM causal activity model. Organism: Mus musculus.

Annotated activities:
- Rassf5 acts causally upstream of or within positive regulation of protein ubiquitination [mutant phenotype: PMID 22173032]
- Rassf5 acts causally upstream of or within negative regulation of cell population proliferation [mutant phenotype: PMID 21194982]
- Rassf5 acts causally upstream of or within regulation of protein localization to nucleus [mutant phenotype: PMID 21194982]
- Rassf5 has protein binding; input Hras [physical interaction: PMID 18596699]
- Rassf5 has protein binding; input Mdm2 [physical interaction: PMID 22173032]
- Rassf5 has protein binding; input Rap1a [physical interaction: PMID 18596699]
- Rassf5 has protein binding; input Nras [physical interaction: PMID 9488663]
Other statements:
- Rassf5 (located in nucleus) [direct assay: PMID 22173032]